Left side:
- N-acetyl-S-benzyl-L-cysteine [N-acetyl-S-benzyl-L-cysteine(1−)]: CHEBI:194342; formula C12H14NO3S, charge -1; SMILES CC(=O)N[C@@H](CSCc1ccccc1)C(=O)[O-]
- H2O [water]: CHEBI:15377; formula H2O, charge 0; SMILES O
Right side:
- S-benzyl-L-cysteine [S-benzyl-L-cysteine zwitterion]: CHEBI:145803; formula C10H13NO2S, charge 0; SMILES [NH3+][C@@H](CSCc1ccccc1)C(=O)[O-]
- acetate: CHEBI:30089; formula C2H3O2, charge -1; SMILES CC(=O)[O-]
Reaction SMILES (left to right): CC(=O)N[C@@H](CSCC1=CC=CC=C1)C(=O)[O-].[H]O[H]>>[NH3+][C@@H](CSCC1=CC=CC=C1)C(=O)[O-].CC(=O)[O-]
Status: approved, chemically balanced.

Enzymes curated in Swiss-Prot (3 proteins, 3 organisms):
- Mus musculus (Mouse): Acy3, N-acyl-aromatic-L-amino acid amidohydrolase (carboxylate-forming) (Q91XE4; experimental; PMID:14656720, PMID:17012540)
- Homo sapiens (Human): ACY3, N-acyl-aromatic-L-amino acid amidohydrolase (carboxylate-forming) (Q96HD9; by similarity)
- Rattus norvegicus (Rat): Acy3, N-acyl-aromatic-L-amino acid amidohydrolase (carboxylate-forming) (Q5M876; by similarity)

Literature: PMID:17012540, PMID:14656720

These participants make up RHEA:86755: N-acetyl-S-benzyl-L-cysteine + H2O = S-benzyl-L-cysteine + acetate
Specific form of: an N-acetyl-L-cysteine-S-conjugate + H2O = an S-substituted L-cysteine + acetate (RHEA:36855)
